Text mining of the figure suggests these Homo sapiens genes: LPA, RAC1, RHOA, PAK1, MARCKS

Caption: A, schematic diagram showing two separate DGKζ signaling complexes, one for Rac1 activation (left) and one for RhoA activation (right). Rac1 activation requires DGKζ catalytic activity (indicated by the pink glow), which converts DAG to PA. Signaling events downstream of Rac1 activation leading to lamellipodia formation and macropinocytosis are shown by blue arrows. PKCα-mediated phosphorylation of the DGKζ MARCKS domain promotes the assembly of a RhoA signaling complex and decreases DGKζ catalytic activity. PKCα-mediated release of RhoA from RhoGDI uses a noncanonical activation mechanism requiring PI(4,5)P2 binding to the C2 domain. Activated RhoA signals to downstream effectors (red arrows) to drive actomyosin contractility and membrane blebbing. The relevant ligands and receptors that activate guanine nucleotide exchange factors (GEFs) specific for each pathway, although somewhat speculative, are shown for physiological context. B, proposed switch-like mechanism to regulate the balance of Rac1 and RhoA signaling. Left, high DGKζ activity favors Rac1 activation and leads to inhibition of Rho signaling by Rac1. Right, PKCα-mediated phosphorylation of the MARCKS domain decreases DGKζ catalytic activity, which decreases Rac1 activation (dashed arrow), leading to decreased inhibition and a relative increase in RhoA signaling. C, schematic diagram of DGKζ showing the N-terminal domain (blue), C1 domains (green), MARCKS domain (dark blue), catalytic domain (red), ankyrin repeats (purple), and the C-terminal PDZ-binding motif. The binding sites for Rac1, RhoA, PKCα, and syntrophin (Syn) are indicated. PKCα binds to a region in the catalytic domain and phosphorylates DGKζ at Ser-265 in the MARCKS domain. Both Rac1 and RhoA bind to the C1A domain and their binding is differentially regulated by MARCKS phosphorylation.
Paper: PKCα-mediated phosphorylation of the diacylglycerol kinase ζ MARCKS domain switches cell migration modes by regulating interactions with Rac1 and RhoA. Ryan Ard, et al. J Biol Chem. 2021;296:100516. PMC8042443, Figure 7
Pathway figure: A, schematic diagram showing two separate DGKζ signaling complexes, one for Rac1 activation (left) and one for RhoA activation (right)
